Organism: Mus musculus (Mouse)

Member: Cytochrome P450 4A12A, gene Cyp4a12a, UniProt Q91WL5, EC 1.14.14.1
  an organic molecule + reduced [NADPH--hemoprotein reductase] + O2 => an alcohol + oxidized [NADPH--hemoprotein reductase] + H2O + H(+) [RHEA:17149]
  dodecanoate + reduced [NADPH--hemoprotein reductase] + O2 => 11-hydroxydodecanoate + oxidized [NADPH--hemoprotein reductase] + H2O + H(+) [RHEA:39751] PMID:17112342
  dodecanoate + reduced [NADPH--hemoprotein reductase] + O2 => 12-hydroxydodecanoate + oxidized [NADPH--hemoprotein reductase] + H2O + H(+) [RHEA:38947] PMID:17112342
  (5Z,8Z,11Z,14Z)-eicosatetraenoate + reduced [NADPH--hemoprotein reductase] + O2 => 19-hydroxy-(5Z,8Z,11Z,14Z)-eicosatetraenoate + oxidized [NADPH--hemoprotein reductase] + H2O + H(+) [RHEA:39759] PMID:17112342
  (5Z,8Z,11Z,14Z)-eicosatetraenoate + reduced [NADPH--hemoprotein reductase] + O2 => 20-hydroxy-(5Z,8Z,11Z,14Z)-eicosatetraenoate + oxidized [NADPH--hemoprotein reductase] + H2O + H(+) [RHEA:39755] PMID:17112342
  20-hydroxy-(5Z,8Z,11Z,14Z)-eicosatetraenoate + reduced [NADPH--hemoprotein reductase] + O2 => 20-oxo-(5Z,8Z,11Z,14Z)-eicosatetraenoate + oxidized [NADPH--hemoprotein reductase] + 2 H2O + H(+) [RHEA:39767] PMID:17112342
  20-oxo-(5Z,8Z,11Z,14Z)-eicosatetraenoate + reduced [NADPH--hemoprotein reductase] + O2 => (5Z,8Z,11Z,14Z)-eicosatetraenedioate + oxidized [NADPH--hemoprotein reductase] + H2O + 2 H(+) [RHEA:39771] PMID:17112342
  (5Z,8Z,11Z,14Z,17Z)-eicosapentaenoate + reduced [NADPH--hemoprotein reductase] + O2 => 19-hydroxy-(5Z,8Z,11Z,14Z,17Z)-eicosapentaenoate + oxidized [NADPH--hemoprotein reductase] + H2O + H(+) [RHEA:39787] PMID:17112342
  (5Z,8Z,11Z,14Z,17Z)-eicosapentaenoate + reduced [NADPH--hemoprotein reductase] + O2 => 20-hydroxy-(5Z,8Z,11Z,14Z,17Z)-eicosapentaenoate + oxidized [NADPH--hemoprotein reductase] + H2O + H(+) [RHEA:39791] PMID:17112342
  (5Z,8Z,11Z,14Z,17Z)-eicosapentaenoate + reduced [NADPH--hemoprotein reductase] + O2 => (17S,18R)-epoxy-(5Z,8Z,11Z,14Z)-eicosatetraenoate + oxidized [NADPH--hemoprotein reductase] + H2O + H(+) [RHEA:39783] PMID:17112342
  (5Z,8Z,11Z,14Z,17Z)-eicosapentaenoate + reduced [NADPH--hemoprotein reductase] + O2 => (17R,18S)-epoxy-(5Z,8Z,11Z,14Z)-eicosatetraenoate + oxidized [NADPH--hemoprotein reductase] + H2O + H(+) [RHEA:39779] PMID:17112342
  Cofactors: heme
  Regulation: Activated by cytochrome b5. The Vmax almost doubles in the presence of cytochrome b5.
  Location: Endoplasmic reticulum membrane; Peripheral membrane protein. Microsome membrane; Peripheral membrane protein
  Function: A cytochrome P450 monooxygenase involved in the metabolism of fatty acids and their oxygenated derivatives (oxylipins) (PubMed:17112342). Mechanistically, uses molecular oxygen inserting one oxygen atom into a substrate, and reducing the second into a water molecule, with two electrons provided by NADPH via cytochrome P450 reductase (CPR; NADPH-ferrihemoprotein reductase) (PubMed:17112342). Catalyzes predominantly the oxidation of the terminal carbon (omega-oxidation) of saturated and unsaturated fatty acids (PubMed:17112342). May act as a major omega-hydroxylase for dodecanoic (lauric) acid in kidney (PubMed:17112342). Participates in omega-hydroxylation of (5Z,8Z,11Z,14Z)-eicosatetraenoic acid (arachidonate) to 20-hydroxyeicosatetraenoic acid (20-HETE), a signaling molecule acting both as vasoconstrictive and natriuretic with overall effect on arterial blood pressure. Further catalyzes successive omega-oxidations of 20-HETE to the corresponding dicarboxylic acid, and may contribute to the degradation of PUFA by chain shortening (PubMed:17112342). Acts as an omega-hydroxylase and epoxidase toward (5Z,8Z,11Z,14Z,17Z)-eicosapentaenoc acid (EPA). Catalyzes stereoselective epoxidation of the last double bond of EPA, displaying a strong preference for the (R,S) stereoisomer (PubMed:17112342). Can also catalyze the oxidation of the penultimate carbon (omega-1 oxidation) of fatty acids with lower efficiency (PubMed:17112342).
  Evidence for the pathway: curator inference (PMID:17112342)
Member: Cytochrome P450 4A12B, gene Cyp4a12b, UniProt A2A974, EC 1.14.14.1
  an organic molecule + reduced [NADPH--hemoprotein reductase] + O2 => an alcohol + oxidized [NADPH--hemoprotein reductase] + H2O + H(+) [RHEA:17149] PMID:17112342
  dodecanoate + reduced [NADPH--hemoprotein reductase] + O2 => 11-hydroxydodecanoate + oxidized [NADPH--hemoprotein reductase] + H2O + H(+) [RHEA:39751] PMID:17112342
  dodecanoate + reduced [NADPH--hemoprotein reductase] + O2 => 12-hydroxydodecanoate + oxidized [NADPH--hemoprotein reductase] + H2O + H(+) [RHEA:38947] PMID:17112342
  (5Z,8Z,11Z,14Z)-eicosatetraenoate + reduced [NADPH--hemoprotein reductase] + O2 => 18-hydroxy-(5Z,8Z,11Z,14Z)-eicosatetraenoate + oxidized [NADPH--hemoprotein reductase] + H2O + H(+) [RHEA:39811] PMID:17112342
  (5Z,8Z,11Z,14Z)-eicosatetraenoate + reduced [NADPH--hemoprotein reductase] + O2 => 19-hydroxy-(5Z,8Z,11Z,14Z)-eicosatetraenoate + oxidized [NADPH--hemoprotein reductase] + H2O + H(+) [RHEA:39759] PMID:17112342
  (5Z,8Z,11Z,14Z)-eicosatetraenoate + reduced [NADPH--hemoprotein reductase] + O2 => 20-hydroxy-(5Z,8Z,11Z,14Z)-eicosatetraenoate + oxidized [NADPH--hemoprotein reductase] + H2O + H(+) [RHEA:39755] PMID:17112342
  (5Z,8Z,11Z,14Z,17Z)-eicosapentaenoate + reduced [NADPH--hemoprotein reductase] + O2 => 19-hydroxy-(5Z,8Z,11Z,14Z,17Z)-eicosapentaenoate + oxidized [NADPH--hemoprotein reductase] + H2O + H(+) [RHEA:39787] PMID:17112342
  (5Z,8Z,11Z,14Z,17Z)-eicosapentaenoate + reduced [NADPH--hemoprotein reductase] + O2 => 20-hydroxy-(5Z,8Z,11Z,14Z,17Z)-eicosapentaenoate + oxidized [NADPH--hemoprotein reductase] + H2O + H(+) [RHEA:39791] PMID:17112342
  (5Z,8Z,11Z,14Z,17Z)-eicosapentaenoate + reduced [NADPH--hemoprotein reductase] + O2 => (17S,18R)-epoxy-(5Z,8Z,11Z,14Z)-eicosatetraenoate + oxidized [NADPH--hemoprotein reductase] + H2O + H(+) [RHEA:39783] PMID:17112342
  (5Z,8Z,11Z,14Z,17Z)-eicosapentaenoate + reduced [NADPH--hemoprotein reductase] + O2 => (17R,18S)-epoxy-(5Z,8Z,11Z,14Z)-eicosatetraenoate + oxidized [NADPH--hemoprotein reductase] + H2O + H(+) [RHEA:39779] PMID:17112342
  Cofactors: heme
  Regulation: Activated by cytochrome b5. The Vmax almost doubles in the presence of cytochrome b5.
  Location: Endoplasmic reticulum membrane; Peripheral membrane protein. Microsome membrane; Peripheral membrane protein
  Function: A cytochrome P450 monooxygenase involved in the metabolism of fatty acids and their oxygenated derivatives (oxylipins) (PubMed:17112342). Mechanistically, uses molecular oxygen inserting one oxygen atom into a substrate, and reducing the second into a water molecule, with two electrons provided by NADPH via cytochrome P450 reductase (CPR; NADPH-ferrihemoprotein reductase) (PubMed:17112342). Catalyzes predominantly the oxidation of the terminal carbon (omega-oxidation) of saturated and unsaturated fatty acids (PubMed:17112342). May act as a major omega-hydroxylase for dodecanoic (lauric) acid in kidney (PubMed:17112342). Participates in omega-hydroxylation of (5Z,8Z,11Z,14Z)-eicosatetraenoic acid (arachidonate) to 20-hydroxyeicosatetraenoic acid (20-HETE), a signaling molecule acting both as vasoconstrictive and natriuretic with overall effect on arterial blood pressure (PubMed:17112342). Acts as an omega-hydroxylase and epoxidase toward (5Z,8Z,11Z,14Z,17Z)-eicosapentaenoc acid (EPA). Catalyzes the epoxidation of the last double bond of EPA with no preferred stereoselectivity, producing both (R,S) and (S,R) stereoisomers (PubMed:17112342). Can also catalyze the omega-1 and omega-2 oxidation of fatty acids with lower efficiency (PubMed:17112342).
  Evidence for the pathway: curator inference (PMID:17112342)
Member: Cytochrome P450 4A14, gene Cyp4a14, UniProt O35728
  dodecanoate + reduced [NADPH--hemoprotein reductase] + O2 => 12-hydroxydodecanoate + oxidized [NADPH--hemoprotein reductase] + H2O + H(+) [RHEA:38947] PMID:17112342
  dodecanoate + reduced [NADPH--hemoprotein reductase] + O2 => 11-hydroxydodecanoate + oxidized [NADPH--hemoprotein reductase] + H2O + H(+) [RHEA:39751] PMID:17112342
  (5Z,8Z,11Z,14Z)-eicosatetraenoate + reduced [NADPH--hemoprotein reductase] + O2 => 11,12-epoxy-(5Z,8Z,14Z)-eicosatrienoate + oxidized [NADPH--hemoprotein reductase] + H2O + H(+) [RHEA:51480] PMID:17112342
  Cofactors: heme
  Location: Endoplasmic reticulum membrane; Peripheral membrane protein. Microsome membrane; Peripheral membrane protein
  Function: A cytochrome P450 monooxygenase involved in the metabolism of fatty acids (PubMed:17112342). Mechanistically, uses molecular oxygen inserting one oxygen atom into a substrate, and reducing the second into a water molecule, with two electrons provided by NADPH via cytochrome P450 reductase (CPR; NADPH-ferrihemoprotein reductase) (PubMed:17112342). Catalyzes the hydroxylation of saturated carbon hydrogen bonds of fatty acids (PubMed:17112342). May act as a major omega- and ommega-1 hydroxylase for dodecanoic (lauric) acid in kidney (PubMed:17112342). Catalyzes with low efficiency the epoxidation of 11,12-double bond of arachidonic acid (PubMed:17112342).
  Evidence for the pathway: curator inference (PMID:17112342)
Member: Cytochrome P450 4V2, gene Cyp4v2, UniProt Q9DBW0, EC 1.14.14.79, 1.14.14.80
  dodecanoate + reduced [NADPH--hemoprotein reductase] + O2 => 12-hydroxydodecanoate + oxidized [NADPH--hemoprotein reductase] + H2O + H(+) [RHEA:38947]
  tetradecanoate + reduced [NADPH--hemoprotein reductase] + O2 => 14-hydroxytetradecanoate + oxidized [NADPH--hemoprotein reductase] + H2O + H(+) [RHEA:40203]
  hexadecanoate + reduced [NADPH--hemoprotein reductase] + O2 => 16-hydroxyhexadecanoate + oxidized [NADPH--hemoprotein reductase] + H2O + H(+) [RHEA:40199]
  (5Z,8Z,11Z,14Z,17Z)-eicosapentaenoate + reduced [NADPH--hemoprotein reductase] + O2 => 20-hydroxy-(5Z,8Z,11Z,14Z,17Z)-eicosapentaenoate + oxidized [NADPH--hemoprotein reductase] + H2O + H(+) [RHEA:39791]
  (4Z,7Z,10Z,13Z,16Z,19Z)-docosahexaenoate + reduced [NADPH--hemoprotein reductase] + O2 => 22-hydroxy-(4Z,7Z,10Z,13Z,16Z,19Z)-docosahexaenoate + oxidized [NADPH--hemoprotein reductase] + H2O + H(+) [RHEA:40155]
  Cofactors: heme
  Regulation: Inhibited by N-hydroxy-N'-(4-n-butyl-2-methylphenyl formamidine)(HET0016) with an IC(50) of 38 nM.
  Location: Endoplasmic reticulum membrane; Single-pass membrane protein
  Function: A cytochrome P450 monooxygenase involved in fatty acid metabolism in the eye. Catalyzes the omega-hydroxylation of polyunsaturated fatty acids (PUFAs) docosahexaenoate (DHA) and its precursor eicosapentaenoate (EPA), and may contribute to the homeostasis of these retinal PUFAs. Omega hydroxylates saturated fatty acids such as laurate, myristate and palmitate, the catalytic efficiency decreasing in the following order: myristate > laurate > palmitate (C14>C12>C16). Mechanistically, uses molecular oxygen inserting one oxygen atom into a substrate, and reducing the second into a water molecule, with two electrons provided by NADPH via cytochrome P450 reductase (CPR; NADPH-ferrihemoprotein reductase).
  Evidence for the pathway: by similarity
Member: Fatty acid 2-hydroxylase, gene Fa2h, UniProt Q5MPP0, EC 1.14.18.-
  a 1,2-saturated fatty acid + 2 Fe(II)-[cytochrome b5] + O2 + 2 H(+) => a (R)-2-hydroxy fatty acid + 2 Fe(III)-[cytochrome b5] + H2O [RHEA:38855] PMID:22517924
  hexadecanoate + 2 Fe(II)-[cytochrome b5] + O2 + 2 H(+) => (R)-2-hydroxyhexadecanoate + 2 Fe(III)-[cytochrome b5] + H2O [RHEA:38551] PMID:22517924
  octadecanoate + 2 Fe(II)-[cytochrome b5] + O2 + 2 H(+) => (R)-2-hydroxyoctadecanoate + 2 Fe(III)-[cytochrome b5] + H2O [RHEA:39815]
  docosanoate + 2 Fe(II)-[cytochrome b5] + O2 + 2 H(+) => 2-hydroxydocosanoate + 2 Fe(III)-[cytochrome b5] + H2O [RHEA:39819]
  tetracosanoate + 2 Fe(II)-[cytochrome b5] + O2 + 2 H(+) => (R)-2-hydroxytetracosanoate + 2 Fe(III)-[cytochrome b5] + H2O [RHEA:38559]
  Cofactors: Zn(2+)
  Location: Endoplasmic reticulum membrane; Multi-pass membrane protein. Microsome membrane; Multi-pass membrane protein
  Function: Catalyzes the hydroxylation of free fatty acids at the C-2 position to produce 2-hydroxy fatty acids, which are building blocks of sphingolipids and glycosphingolipids common in neural tissue and epidermis (PubMed:15658937, PubMed:16998236, PubMed:22517924). FA2H is stereospecific for the production of (R)-2-hydroxy fatty acids (PubMed:22517924). Plays an essential role in the synthesis of galactosphingolipids of the myelin sheath (PubMed:15658937, PubMed:18815260). Responsible for the synthesis of sphingolipids and glycosphingolipids involved in the formation of epidermal lamellar bodies critical for skin permeability barrier (By similarity). Participates in the synthesis of glycosphingolipids and a fraction of type II wax diesters in sebaceous gland, specifically regulating hair follicle homeostasis (PubMed:21628453). Involved in the synthesis of sphingolipids of plasma membrane rafts, controlling lipid raft mobility and trafficking of raft-associated proteins (PubMed:22517924).
  Evidence for the pathway: curator inference (PMID:15658937, PMID:18815260)
Member: Fatty acid desaturase 6, gene Fads6, UniProt Q80UG1, EC 1.14.19.-
  Location: Membrane; Multi-pass membrane protein
Member: 2-hydroxyacyl-CoA lyase 1, gene Hacl1, UniProt Q9QXE0, EC 4.1.2.63
  a 2-hydroxy-3-methyl fatty acyl-CoA => a 2-methyl-branched fatty aldehyde + formyl-CoA [RHEA:25375]
  an (R)-2-hydroxy-long-chain-fatty acyl-CoA => a long-chain fatty aldehyde + formyl-CoA [RHEA:67444]
  2-hydroxy-3-methylhexadecanoyl-CoA => 2-methylpentadecanal + formyl-CoA [RHEA:25379]
  2-hydroxyoctadecanoyl-CoA => heptadecanal + formyl-CoA [RHEA:55196] PMID:28629946
  2-hydroxyphytanoyl-CoA => 2,6,10,14-tetramethylpentadecanal + formyl-CoA [RHEA:25355]
  Cofactors: Mg(2+), thiamine diphosphate
  Location: Peroxisome
  Function: Peroxisomal 2-OH acyl-CoA lyase involved in the cleavage (C1 removal) reaction in the fatty acid alpha-oxydation in a thiamine pyrophosphate (TPP)-dependent manner (By similarity). Involved in the degradation of 3-methyl-branched fatty acids like phytanic acid and the shortening of 2-hydroxy long-chain fatty acids (By similarity). Plays a significant role in the biosynthesis of heptadecanal in the liver (PubMed:29027957).
Member: 2-Hydroxyacid oxidase 2, gene Hao2, UniProt Q9NYQ2, EC 1.1.3.15
  a (2S)-2-hydroxycarboxylate + O2 => a 2-oxocarboxylate + H2O2 [RHEA:16789] PMID:10777549
  2-hydroxyoctanoate + O2 => 2-oxooctanoate + H2O2 [RHEA:67940] PMID:10777549
  Cofactors: FMN
  Location: Peroxisome
  Function: Oxidase that catalyzes the oxidation of medium chain hydroxyacids such as 2-hydroxyoctanoate, to the corresponding 2-oxoacids. Its role in the oxidation of 2-hydroxy fatty acids may contribute to the general pathway of fatty acid alpha-oxidation. Active in vitro with the artificial electron acceptor 2,6-dichlorophenolindophenol (DCIP), but O2 is believed to be the physiological electron acceptor, leading to the production of H2O2. Is not active on glycolate, glyoxylate, L-lactate, 2-hydroxybutanoate and 2-hydroxyhexadecanoate.
  Evidence for the pathway: curator inference (PMID:10777549)
Member: N-acylethanolamine-hydrolyzing acid amidase, gene Naaa, UniProt Q9D7V9, EC 3.5.1.60, 3.5.1.23
  N-hexadecanoylethanolamine + H2O => ethanolamine + hexadecanoate [RHEA:45064]
  an N-(long-chain fatty acyl)ethanolamine + H2O => a long-chain fatty acid + ethanolamine [RHEA:17505]
  N-dodecanoylethanolamine + H2O => dodecanoate + ethanolamine [RHEA:45456]
  N-tetradecanoylethanolamine + H2O => tetradecanoate + ethanolamine [RHEA:45452]
  an N-acylsphing-4-enine + H2O => sphing-4-enine + a fatty acid [RHEA:20856]
  N-hexadecanoylsphing-4-enine + H2O => sphing-4-enine + hexadecanoate [RHEA:38891]
  N-dodecanoylsphing-4-enine + H2O => dodecanoate + sphing-4-enine [RHEA:41291]
  Location: Lysosome. Membrane; Peripheral membrane protein
  Evidence for the pathway: by similarity
Member: Plasmanylethanolamine desaturase 1, gene Peds1, UniProt Q99LQ7, EC 1.14.19.77
  a 1-(1,2-saturated alkyl)-2-acyl-sn-glycero-3-phosphoethanolamine + 2 Fe(II)-[cytochrome b5] + O2 + 2 H(+) => a 1-O-(1Z-alkenyl)-2-acyl-sn-glycero-3-phosphoethanolamine + 2 Fe(III)-[cytochrome b5] + 2 H2O [RHEA:22956] PMID:32209662
  a 1-O-hexadecyl-2-acyl-sn-glycero-3-phosphoethanolamine + 2 Fe(II)-[cytochrome b5] + O2 + 2 H(+) => a 1-O-(1Z-hexadecenyl)-2-acyl-sn-glycero-3-phosphoethanolamine + 2 Fe(III)-[cytochrome b5] + 2 H2O [RHEA:61960]
  a 1-O-octadecyl-2-acyl-sn-glycero-3-phosphoethanolamine + 2 Fe(II)-[cytochrome b5] + O2 + 2 H(+) => a 1-O-(1Z-octadecenyl)-2-acyl-sn-glycero-3-phosphoethanolamine + 2 Fe(III)-[cytochrome b5] + 2 H2O [RHEA:61964]
  a 1-O-(9Z-octadecenyl)-2-acyl-sn-glycero-3-phosphoethanolamine + 2 Fe(II)-[cytochrome b5] + O2 + 2 H(+) => a 1-O-(1Z,9Z-octadecadienyl)-2-acyl-sn-glycero-3-phosphoethanolamine + 2 Fe(III)-[cytochrome b5] + 2 H2O [RHEA:61968]
  Location: Endoplasmic reticulum membrane; Multi-pass membrane protein
  Function: Plasmanylethanolamine desaturase involved in plasmalogen biogenesis in the endoplasmic reticulum membrane. Plasmalogens are glycerophospholipids with a hydrocarbon chain linked by a vinyl ether bond at the glycerol sn-1 position, and are involved in antioxidative and signaling mechanisms.
  Evidence for the pathway: experimental (PMID:32209662)
Member: Phytanoyl-CoA dioxygenase, peroxisomal, gene Phyh, UniProt O35386, EC 1.14.11.18
  phytanoyl-CoA + 2-oxoglutarate + O2 => 2-hydroxyphytanoyl-CoA + succinate + CO2 [RHEA:16065]
  3-methylhexadecanoyl-CoA + 2-oxoglutarate + O2 => 2-hydroxy-3-methylhexadecanoyl-CoA + succinate + CO2 [RHEA:44000]
  hexadecanoyl-CoA + 2-oxoglutarate + O2 => 2-hydroxyhexadecanoyl-CoA + succinate + CO2 [RHEA:54596]
  octanoyl-CoA + 2-oxoglutarate + O2 => 2-hydroxyoctanoyl-CoA + succinate + CO2 [RHEA:54600]
  decanoyl-CoA + 2-oxoglutarate + O2 => 2-hydroxydecanoyl-CoA + succinate + CO2 [RHEA:54604]
  3-methylbutanoyl-CoA + 2-oxoglutarate + O2 => 2-hydroxy-3-methylbutanoyl-CoA + succinate + CO2 [RHEA:54612]
  heptadecanoyl-CoA + 2-oxoglutarate + O2 => 2-hydroxyheptadecanoyl-CoA + succinate + CO2 [RHEA:54616]
  eicosanoyl-CoA + 2-oxoglutarate + O2 => 2-hydroxyeicosanoyl-CoA + succinate + CO2 [RHEA:54620]
  octadecanoyl-CoA + 2-oxoglutarate + O2 => 2-hydroxyoctadecanoyl-CoA + succinate + CO2 [RHEA:54624]
  dodecanoyl-CoA + 2-oxoglutarate + O2 => 2-hydroxydodecanoyl-CoA + succinate + CO2 [RHEA:54628]
  tetradecanoyl-CoA + 2-oxoglutarate + O2 => 2-hydroxytetradecanoyl-CoA + succinate + CO2 [RHEA:54632]
  hexanoyl-CoA + 2-oxoglutarate + O2 => 2-hydroxyhexanoyl-CoA + succinate + CO2 [RHEA:55172]
  butanoyl-CoA + 2-oxoglutarate + O2 => 2-hydroxybutanoyl-CoA + succinate + CO2 [RHEA:55176]
  3-methylnonanoyl-CoA + 2-oxoglutarate + O2 => 2-hydroxy-3-methylnonanoyl-CoA + succinate + CO2 [RHEA:55180]
  3-methylundecanoyl-CoA + 2-oxoglutarate + O2 => 2-hydroxy-3-methylundecanoyl-CoA + succinate + CO2 [RHEA:55184]
  3-methyldodecanoyl-CoA + 2-oxoglutarate + O2 => 2-hydroxy-3-methyldodecanoyl-CoA + succinate + CO2 [RHEA:55192]
  Cofactors: Fe cation, L-ascorbate, ATP, Mg(2+)
  Location: Peroxisome
  Function: Catalyzes the 2-hydroxylation of not only racemic phytanoyl-CoA and the isomers of 3-methylhexadecanoyl-CoA, but also a variety of other mono-branched 3-methylacyl-CoA esters (with a chain length of at least seven carbon atoms) and straight-chain acyl-CoA esters (with a chain length longer than four carbon atoms) (By similarity). Does not hydroxylate long and very long straight chain acyl-CoAs or 2-methyl-and 4-methyl-branched acyl-CoAs (By similarity).
Member: Cytosolic phospholipase A2 delta, gene Pla2g4d, UniProt Q50L43, EC 3.1.1.4
  a 1,2-diacyl-sn-glycero-3-phosphocholine + H2O => a 1-acyl-sn-glycero-3-phosphocholine + a fatty acid + H(+) [RHEA:15801] PMID:15866882
  1-hexadecanoyl-2-(5Z,8Z,11Z,14Z-eicosatetraenoyl)-sn-glycero-3-phosphocholine + H2O => 1-hexadecanoyl-sn-glycero-3-phosphocholine + (5Z,8Z,11Z,14Z)-eicosatetraenoate + H(+) [RHEA:40427] PMID:15866882
  1-hexadecanoyl-2-(9Z,12Z-octadecadienoyl)-sn-glycero-3-phosphocholine + H2O => (9Z,12Z)-octadecadienoate + 1-hexadecanoyl-sn-glycero-3-phosphocholine + H(+) [RHEA:40811] PMID:15866882
  1-hexadecanoyl-2-(9Z-octadecenoyl)-sn-glycero-3-phosphocholine + H2O => 1-hexadecanoyl-sn-glycero-3-phosphocholine + (9Z)-octadecenoate + H(+) [RHEA:38779]
  1-hexadecanoyl-2-(5Z,8Z,11Z,14Z-eicosatetraenoyl)-sn-glycero-3-phosphoethanolamine + H2O => 1-hexadecanoyl-sn-glycero-3-phosphoethanolamine + (5Z,8Z,11Z,14Z)-eicosatetraenoate + H(+) [RHEA:40431] PMID:15866882
  1-hexadecanoyl-2-(9Z,12Z-octadecadienoyl)-sn-glycero-3-phosphoethanolamine + H2O => 1-hexadecanoyl-sn-glycero-3-phosphoethanolamine + (9Z,12Z)-octadecadienoate + H(+) [RHEA:40815] PMID:15866882
  1-hexadecanoyl-sn-glycero-3-phosphocholine + H2O => sn-glycerol 3-phosphocholine + hexadecanoate + H(+) [RHEA:40435] PMID:15866882
  Cofactors: Ca(2+)
  Regulation: Stimulated by cytosolic Ca(2+).
  Location: Cytoplasm, cytosol. Membrane; Peripheral membrane protein; Cytoplasmic side
  Function: Calcium-dependent phospholipase A2 that selectively hydrolyzes glycerophospholipids in the sn-2 position (PubMed:15866882). Compared to its human ortholog, may have no preference for the fatty acid found at the sn-2 position (PubMed:15866882).
  Evidence for the pathway: experimental (PMID:15866882)
Member: N-fatty-acyl-amino acid synthase/hydrolase PM20D1, gene Pm20d1, UniProt Q8C165, EC 3.5.1.114, 3.5.1.14
  an N-acyl-L-amino acid + H2O <=> an L-alpha-amino acid + a carboxylate [RHEA:15565] PMID:27374330, PMID:29967167, PMID:32271712, PMID:32402239
  an N-acyl-aromatic L-alpha-amino acid + H2O <=> an aromatic L-alpha-amino acid + a carboxylate [RHEA:54184] PMID:27374330, PMID:29533650, PMID:29967167, PMID:32271712, PMID:32402239
  N-(5Z,8Z,11Z,14Z)-eicosatetraenoyl-glycine + H2O <=> (5Z,8Z,11Z,14Z)-eicosatetraenoate + glycine [RHEA:64108] PMID:29967167, PMID:32271712, PMID:32402239
  N-hexadecanoyl-L-phenylalanine + H2O => hexadecanoate + L-phenylalanine [RHEA:64124] PMID:32271712
  N-octadecanoyl-L-phenylalanine + H2O => octadecanoate + L-phenylalanine [RHEA:64128] PMID:32271712
  N-(4Z,7Z,10Z,13Z,16Z,19Z-docosahexaenoyl)-L-phenylalanine + H2O => (4Z,7Z,10Z,13Z,16Z,19Z)-docosahexaenoate + L-phenylalanine [RHEA:64132] PMID:32271712
  N-(9Z-octadecenoyl)-L-asparagine + H2O => L-asparagine + (9Z)-octadecenoate [RHEA:64136] PMID:32271712
  N-(9Z-octadecenoyl)glycine + H2O => (9Z)-octadecenoate + glycine [RHEA:51316] PMID:27374330, PMID:32271712
  N-(9Z-octadecenoyl)-L-lysine + H2O => L-lysine + (9Z)-octadecenoate [RHEA:64192] PMID:32271712
  N-(9Z-octadecenoyl)-L-methionine + H2O => (9Z)-octadecenoate + L-methionine [RHEA:64144] PMID:32271712
  N-(9Z-octadecenoyl)-L-serine + H2O => L-serine + (9Z)-octadecenoate [RHEA:51352] PMID:27374330, PMID:32271712
  N-(9Z-octadecenoyl)-L-tryptophan + H2O => L-tryptophan + (9Z)-octadecenoate [RHEA:64176] PMID:32271712
  N-(9Z-octadecenoyl)-L-tyrosine + H2O => L-tyrosine + (9Z)-octadecenoate [RHEA:64184] PMID:32271712
  N-(9Z-octadecenoyl)-L-glutamine + H2O => L-glutamine + (9Z)-octadecenoate [RHEA:51356] PMID:27374330, PMID:32271712
  N-(5Z,8Z,11Z,14Z-eicosatetraenoyl)-L-serine + H2O <=> (5Z,8Z,11Z,14Z)-eicosatetraenoate + L-serine [RHEA:64116] PMID:32271712
  (5Z,8Z,11Z,14Z)-eicosatetraenoate + L-phenylalanine <=> N-(5Z,8Z,11Z,14Z-eicosatetraenoyl)-L-phenylalanine + H2O [RHEA:51312] PMID:32271712
  N-(9Z-octadecenoyl)-L-leucine + H2O <=> L-leucine + (9Z)-octadecenoate [RHEA:51360] PMID:27374330
  L-phenylalanine + (9Z)-octadecenoate <=> N-(9Z-octadecenoyl)-L-phenylalanine + H2O [RHEA:51300] PMID:27374330, PMID:29533650, PMID:29967167, PMID:32402239
  Cofactors: Zn(2+)
  Regulation: Lipoproteins are powerful coactivators of PM20D1 activity in vitro and NAA biosynthesis in vivo.
  Location: Secreted
  Evidence for the pathway: experimental (PMID:27374330, PMID:29967167, PMID:32271712, PMID:32402239)

Pathway: fatty acid metabolism (lipid metabolism) in Mus musculus (Mouse). (part 2 of 2)
